Possible Homo sapiens genes, matched automatically to the figure's text: IL22, CDK4, CCL2, S100A9, S100A7, S100A8, MMP3, MMP1, CXCL5

Caption: IL-22 signaling pathway for expression of acute phase response proteins. 1. IL-22 receptor is a heterodimer of IL-22R1 and IL-10R2. Initially IL-22 binds to IL-22R1. 2. Upon binding, conformational change in IL-22 enhances its affinity toward IL-10R2. 3. leading to formation of heterodimeric receptor intracellularly, IL-22R1 is associated with JAK1 and STAT3 (STAT3 is recruited through tyrosine-independent recruitment) and IL-10R2 is associated with tyrosine kinase 2 (TYK2). 4. Binding of ligand with receptor initiates the phosphorylation of JAK1 and TYK2. 5. Receptor bound STAT3 is phosphorylated by JAK1. 6. Phosphorylation of STAT3 leads to dimerization of STAT3. 7. Dimerized STAT3 translocates to nucleus; in nucleus, it binds to response elements and regulate associated proteins. 8. STAT3 binds to different genes coding for acute phase proteins by different cells, viz. to viz. a). Epithelial cell (β-defensin 2, β-defensin 3, lipocalin 2, MMP1 and MMP3, S100A7, S100A8, S100A9 b). tracheal epithelial cells (CXCL5); c). synovial fibroblast (CCL2/RANKL); d). hepatic and pancreatic cells (Bcl-2, Bcl-xL, MCL-1, Cyclin D1, p21, CDK4).
Paper: Biomarkers in Stress Related Diseases/Disorders: Diagnostic, Prognostic, and Therapeutic Values. Kuldeep Dhama, et al. Front Mol Biosci. 2019;6:91. PMC6843074, Figure 4
Pathway figure: IL-22 signaling pathway for expression of acute phase response proteins
